Coenzyme F420 biosynthesis in Haloterrigena turkmenica (strain ATCC 51198 / DSM 5511 / JCM 9101 / NCIMB 13204 / VKM B-1734 / 4k) (Halococcus turkmenicus)

Class: Cofactor biosynthesis

Member: 2-phospho-L-lactate guanylyltransferase, gene cofC (Htur_0640), UniProt D2RWE9, EC 2.7.7.68
  (2S)-2-phospholactate + GTP + H(+) = (2S)-lactyl-2-diphospho-5'-guanosine + diphosphate [RHEA:63424]
  Evidence for the pathway: by sequence model
